Compound: Lombricine
KEGG compound C14177
Also called: L-Lombricine

Properties:
- Formula: C6H15N4O6P
- Exact mass: 270.0729
- Mol weight: 270.18

Reactions:
- ATP + Lombricine <=> ADP + N-Phospholombricine (R06976, EC 2.7.3.5)

Cross-references:
- CAS: 18416-85-8
- PubChem: 7846989
- ChEBI: 16585
- J-GLOBAL: J20.713F
